Gtf3c5 (MGI:MGI:1917489)
Organism: Mus musculus
Type: Gene Ontology causal activity model

Annotated activities:
- Gtf3c5 acts causally upstream of or within skeletal muscle cell differentiation [PMID 22147266]